MNXR144113: reaction in the MetaNetX namespace

Reaction: unknown isoflavone (MNXM727229) = dalpatein 7-O-beta-D-apiofuranosyl-(1->6)-beta-D-glucopyranoside (MNXM730857)
Not balanced or not checked.

The same reaction in each source database:
- MetaCyc RXN-9164: unknown isoflavone => dalpatein 7-O-beta-D-apiofuranosyl-(1->6)-beta-D-glucopyranoside
